Pathway: chorismate biosynthesis
Organism: Ignicoccus hospitalis (strain KIN4/I / DSM 18386 / JCM 14125)

Class: Metabolic intermediate biosynthesis

Sub-pathway: chorismate from D-erythrose 4-phosphate and phosphoenolpyruvate
Step 3 of 7: 3-dehydroquinate dehydratase, gene aroD (Igni_0280), UniProt A8A962, EC 4.2.1.10
  3-dehydroquinate = 3-dehydroshikimate + H2O [RHEA:21096]
  Evidence for the pathway: by sequence model
Step 4 of 7: Shikimate dehydrogenase (NADP(+)), gene aroE (Igni_0215), UniProt A8A8Z7, EC 1.1.1.25
  shikimate + NADP(+) = 3-dehydroshikimate + NADPH + H(+) [RHEA:17737]
  Evidence for the pathway: by sequence model
Step 7 of 7: Chorismate synthase, gene aroC (Igni_0531), UniProt A8A9W1, EC 4.2.3.5
  5-O-(1-carboxyvinyl)-3-phosphoshikimate = chorismate + phosphate [RHEA:21020]
  Cofactors: FMNH2
  Function: Catalyzes the anti-1,4-elimination of the C-3 phosphate and the C-6 proR hydrogen from 5-enolpyruvylshikimate-3-phosphate (EPSP) to yield chorismate, which is the branch point compound that serves as the starting substrate for the three terminal pathways of aromatic amino acid biosynthesis. This reaction introduces a second double bond into the aromatic ring system.
  Evidence for the pathway: by sequence model
